Peroxisome Proliferators
organism not stated, Comparative Toxicogenomics Database, MeSH D020025

Peroxisome Proliferators results in increased activity of protein:
- PPARA (PMID 16042408)

Interactions in context:
- PPARA protein affects the susceptibility to Peroxisome Proliferators (PMID 17483499)
